L-alanine biosynthesis I (MetaCyc pathway; reactions matched in BKMS-react)

1. L-valine + pyruvate = 3-methyl-2-oxobutanoate + L-alanine
   enzyme: alanine-oxo-acid transaminase (EC 2.6.1.12); branched-chain-amino-acid transaminase (EC 2.6.1.42) [Homo sapiens BCAT1, BCAT2; Mus musculus Bcat1, Bcat2; Saccharomyces cerevisiae S288C BAT1, BAT2; Escherichia coli K-12 ilvE; Arabidopsis thaliana BCAT1, BCAT2, BCAT3, BCAT5, BCAT6; Bacillus subtilis subsp. subtilis str. 168 ilvE, ilvK]; serine-pyruvate transaminase (EC 2.6.1.51) [Homo sapiens AGXT; Mus musculus Agxt; Arabidopsis thaliana AGT1]; valine-pyruvate transaminase (EC 2.6.1.66) [Escherichia coli K-12 avtA]
   note: natural substrates
   ids: KEGG R01215; MetaCyc VALINE-PYRUVATE-AMINOTRANSFER-RXN; BRENDA BR47703
2. L-valine + 2-oxoglutarate = 3-methyl-2-oxobutanoate + L-glutamate
   enzyme: 2-aminoadipate transaminase (EC 2.6.1.39) [Homo sapiens AADAT; Mus musculus Aadat; Saccharomyces cerevisiae S288C ARO8]; branched-chain-amino-acid transaminase (EC 2.6.1.42) [Homo sapiens BCAT1, BCAT2; Mus musculus Bcat1, Bcat2; Saccharomyces cerevisiae S288C BAT1, BAT2; Escherichia coli K-12 ilvE; Arabidopsis thaliana BCAT1, BCAT2, BCAT3, BCAT5, BCAT6; Bacillus subtilis subsp. subtilis str. 168 ilvE, ilvK]; leucine transaminase (EC 2.6.1.6); valine-pyruvate transaminase (EC 2.6.1.66) [Escherichia coli K-12 avtA]; (R)-amine:2-oxo acid transaminase (EC 2.6.1.B21)
   note: Also acts on L-isoleucine and L-leucine.; natural substrates
   ids: KEGG R01214; MetaCyc BRANCHED-CHAINAMINOTRANSFERVAL-RXN; SABIO-RK 1446; BRENDA BS356553
Gene names in square brackets are Swiss-Prot proteins with that EC number.